A biochemical reaction

Equation:
(1E,4S,5E,7R)-Germacra-1(10),5-dien-11-ol + H2O <=> Geosmin + Acetone

Compounds:
  H2O (C00001, H2O)
  Acetone (C00207, C3H6O)
  (1E,4S,5E,7R)-Germacra-1(10),5-dien-11-ol (C16143, C15H26O)
  Geosmin (C16286, C12H22O)

Substrate-product pairs:
  Acetone / (1E,4S,5E,7R)-Germacra-1(10),5-dien-11-ol (RC02160)
  (1E,4S,5E,7R)-Germacra-1(10),5-dien-11-ol / Geosmin (RC02552)

Pathways:
  Sesquiterpenoid and triterpenoid biosynthesis (map00909)
  Biosynthesis of secondary metabolites (map01110)

Name of this reaction: germacradienol geosmin-lyase (acetone forming)
KEGG reaction R09487

Enzymes:
  geosmin synthase (EC 4.1.99.16)

Orthologs:
  germacradienol/geosmin synthase (cyc2, K10187)

Cross-references:
  RHEA: 30374
